One subsystem of Published model iRS1597, a genome-scale metabolic model of Arabidopsis thaliana: 13 reactions and 12 genes.
The model file names no subsystems; reactions are grouped by the subsystem or pathway that their identifiers have in BiGG, VMH, KEGG or MetaCyc, so a group may be only a fragment of its pathway.

1. R06905_c
   Naphthyl-2-methyl-succinyl-CoA => 2 H+ + Naphthyl-2-methylene-succinyl-CoA  (cytoplasm)
   Genes: DET2 [AT2G38050]

2. R06906_c
   H2O + Naphthyl-2-methylene-succinyl-CoA <=> Naphthyl-2-hydroxymethyl-succinyl CoA  (cytoplasm)
   Genes: AT2G22230

3. R06907_c
   Naphthyl-2-hydroxymethyl-succinyl CoA => 2 H+ + Naphthyl-2-oxomethyl-succinyl-CoA  (cytoplasm)
   Genes: AT1G18270 or (AT3G03330 and IBR1 [AT4G05530])

4. R06908_c
   Succinyl-CoA + 2-Naphthoyl-CoA => CoA + Naphthyl-2-oxomethyl-succinyl-CoA  (cytoplasm)
   Genes: CTF7 [AT4G31400]

5. R06913_c
   H2O + 2-Hydroxy-3-methylbenzalpyruvate <=> Pyruvate + 3-Methylsalicylaldehyde  (cytoplasm)
   Genes: AT2G22230

6. R05136_c
   Pyruvate + Salicylaldehyde <=> H2O + trans-O-Hydroxybenzylidenepyruvate  (cytoplasm)
   Genes: AT2G22230

7. R06923_c
   H2O + 2-Hydroxy-3-carboxybenzalpyruvate <=> Pyruvate + 3-Formylsalicylic acid  (cytoplasm)
   Genes: AT2G22230

8. R06916_c
   NADH + Oxygen + H+ + 1-Methylnaphthalene <=> H2O + NAD+ + 1-Hydroxymethylnaphthalene  (cytoplasm)
   Genes: YUC3 [AT1G04610]

9. alcohol:NAD+ oxidoreductase
   NAD+ + 1-Hydroxymethylnaphthalene => NADH + H+ + 1-Naphthaldehyde  (cytoplasm)
   Genes: AT1G22430 or AT1G22440 or AT5G42250 or HOT5 [AT5G43940]

10. R06920_c
   cis-1,2-Dihydroxy-1,2-dihydro-8-carboxynaphthalene => 2 H+ + 1,2-Dihydroxy-8-carboxynaphthalene  (cytoplasm)
   Genes: AT1G18270 or (AT3G03330 and IBR1 [AT4G05530])

11. R06925_c
   H+ + 2-Hydroxyisophthalic acid => CO2 + Salicylate  (cytoplasm)
   Genes: AT4G09520

12. R06926_c
   NADH + Oxygen + H+ + 2-Methylnaphthalene <=> H2O + NAD+ + (2-Naphthyl)methanol  (cytoplasm)
   Genes: YUC3 [AT1G04610]

13. alcohol:NAD+ oxidoreductase
   NAD+ + (2-Naphthyl)methanol => NADH + H+ + 2-Naphthaldehyde  (cytoplasm)
   Genes: AT1G22430 or AT1G22440 or AT5G42250 or HOT5 [AT5G43940]

Subsystem: Naphthalene degradation